Nitrite exchange in an organism that the file does not name
Subsystem of OptFlux repository model iAK692, a genome-scale metabolic model of an organism that the file does not name. It holds 2 reactions.

1. Nitrite transport via diffusion (extracellular to periplasm)
   NO2- [cytosol] ⇌ NO2 [extra_organism] Closed in the default model.

Boundary reactions, extra_organism, closed by default: NO2.